# TP63
Type: protein
Organism: Homo sapiens
Identifier: Q9H3D4
Protein name: Tumor protein 63

Targets:
1. TP63 increases the expression of PERP by transcriptional regulation (indirect). PMID 21965674
2. TP63 increases the expression of PLEC by transcriptional regulation. PMID 28595999
3. TP63 increases the expression of SUN1 by transcriptional regulation. PMID 28595999
4. TP63 increases the expression of SYNE3 by transcriptional regulation. PMID 28595999